MNXR185346: reaction in the MetaNetX namespace

Reaction: daidzein (MNXM1227) + Reduced flavin (MNXM728242) + O2 (MNXM735438) = Flavin (MNXM729101) + H2O (WATER)
Not balanced or not checked.
Compounds:
- daidzein (MNXM1227; chebi:77764), C15H9O4, charge -1, SMILES O=C1C(C2=CC=C(O)C=C2)=COC2=C1C=CC([O-])=C2
- Reduced flavin (MNXM728242; seedM:cpd21035), C12H11N4O2*, charge 0, SMILES [*]N1C2=CC(C)=C(C)C=C2NC2C(=O)NC(=O)N=C21
- O2 (MNXM735438; chebi:15379), O2, charge 0, SMILES O=O
- Flavin (MNXM729101; seedM:cpd11630), C12H9N4O2*, charge 0, SMILES [*]N1C2=CC(C)=C(C)C=C2N=C2C(=O)NC(=O)N=C21
- H2O (WATER; mnx:WATER), H2O, charge 0, SMILES [H]O[H]

The same reaction in each source database:
- ModelSEED rxn43745: O2 + Daidzein + Reduced flavin = H2O + Flavin
